Pathway: pyridoxal 5'-phosphate biosynthesis
Organism: Methanococcus maripaludis (strain DSM 14266 / JCM 13030 / NBRC 101832 / S2 / LL)

Class: Cofactor biosynthesis

Member: Pyridoxal 5'-phosphate synthase subunit PdxS, gene pdxS (MMP0103), UniProt Q6M115, EC 4.3.3.6
  aldehydo-D-ribose 5-phosphate + D-glyceraldehyde 3-phosphate + L-glutamine = pyridoxal 5'-phosphate + L-glutamate + phosphate + 3 H2O + H(+) [RHEA:31507]
  Function: Catalyzes the formation of pyridoxal 5'-phosphate from ribose 5-phosphate (RBP), glyceraldehyde 3-phosphate (G3P) and ammonia. The ammonia is provided by the PdxT subunit. Can also use ribulose 5-phosphate and dihydroxyacetone phosphate as substrates, resulting from enzyme-catalyzed isomerization of RBP and G3P, respectively.
  Evidence for the pathway: by sequence model
Member: Pyridoxal 5'-phosphate synthase subunit PdxT, gene pdxT (MMP1656), UniProt P0C036, EC 4.3.3.6, 3.5.1.2
  aldehydo-D-ribose 5-phosphate + D-glyceraldehyde 3-phosphate + L-glutamine = pyridoxal 5'-phosphate + L-glutamate + phosphate + 3 H2O + H(+) [RHEA:31507]
  L-glutamine + H2O = L-glutamate + NH4(+) [RHEA:15889]
  Function: Catalyzes the hydrolysis of glutamine to glutamate and ammonia as part of the biosynthesis of pyridoxal 5'-phosphate. The resulting ammonia molecule is channeled to the active site of PdxS.
  Evidence for the pathway: by sequence model
